Opening of calcium channel, Calcium influx
Key event 1218, AOP-Wiki

Level of organisation: Cellular
Cell type: neuron
Component: process calcium ion transport (GO:0006816), object calcium ion (CHEBI:39124), action increased
Upstream events: TRPA1 activation, TRPA1 Receptor
Downstream events: Trigeminal nerve activation

Part of:
- Volatile Organic Chemicals Activate TRPA1 Receptor to Induce Sensory Pulmonary Irritation (AOP 196, as key event)